MNXR160567: Phosphatidylglycerol phosphate phosphatase A (L. major), mitochondrial

Reaction: Phosphatidylglycerol L major (MNXM1093947) + 100 phosphate (MNXM9) = Phosphatidylglycerophosphate L major (MNXM1093951) + 100 H2O (WATER)
Not balanced or not checked.

The same reaction in each source database:
- BiGG PGPPAm_LM (Phosphatidylglycerol phosphate phosphatase A (L. major), mitochondrial): Phosphate + 0.01 Phosphatidylglycerol  L major  C4140H7524O1000P100 = H2O H2O + 0.01 Phosphatidylglycerophosphate  L major  C4140H7424O1300P200
